Class: enzyme

Members:
- AMP kinase
- protein kinase AMP-activated catalytic subunit alpha 1: PRKAA1 (protein kinase AMP-activated catalytic subunit alpha 1)
- protein kinase AMP-activated catalytic subunit alpha 2: PRKAA2 (protein kinase AMP-activated catalytic subunit alpha 2)
- protein kinase AMP-activated non-catalytic subunit beta 1: PRKAB1 (protein kinase AMP-activated non-catalytic subunit beta 1)
- protein kinase AMP-activated non-catalytic subunit beta 2: PRKAB2 (protein kinase AMP-activated non-catalytic subunit beta 2)
- protein kinase AMP-activated non-catalytic subunit gamma 1: PRKAG1 (protein kinase AMP-activated non-catalytic subunit gamma 1)
- protein kinase AMP-activated non-catalytic subunit gamma 2: PRKAG2 (protein kinase AMP-activated non-catalytic subunit gamma 2)
- protein kinase AMP-activated non-catalytic subunit gamma 3: PRKAG3 (protein kinase AMP-activated non-catalytic subunit gamma 3)

Target family: AMPK subfamily